Data on one enzyme class from the literature (BRENDA) (part 9 of 14)
Reaction: ATP + L-leucine + tRNALeu = AMP + diphosphate + L-leucyl-tRNALeu

Function (continued):
- physiological function (leucyl-tRNA synthetase is an essential RNA splicing factor for yeast mitochondrial introns. RNA deletion mutants of the large bI4 intron are active in RNA splicing and the activity of the minimized bI4 intron is enhanced in vitro by the presence of the bI4 maturase or LeuRS); Saccharomyces cerevisiae [Boniecki 2009]
- physiological function (leucyl-tRNA synthetases (LeuRSs) catalyze the linkage of leucine with tRNALeu); Homo sapiens [Huang 2014]
- physiological function (the carboxy-terminal domain of human mitochondrial leucyl-tRNA synthetase can be used to correct mitochondrial dysfunctions caused by mitochondrial tRNA mutations like the phenotype of m.3243A>G MTTL1 mutant cybrids); Homo sapiens [Perli 2014a]
- physiological function (the direct interaction between enzyme LRS and RagD activates mTORC1 in live cells under leucine-deprived conditions. The nutrient sensing mechanism of mTORC1, particularly for Leu, an essential biomarker for nutrient status in cellular systems, is regulated by protein-protein interactions between LRS and RagD and directly mediate mTORC1 activation); Homo sapiens [Kim 2016]
- physiological function (the enzyme is a leucine sensor for serine/threonine kinase TORC1 and interacts with Gtr1); Saccharomyces cerevisiae [Duran 2012]
- physiological function (the enzyme is a leucine sensor for serine/threonine kinase TORC1 and interacts with Gtr2); Homo sapiens [Duran 2012]
- physiological function (the enzyme naturally produces mischarged tRNALeu); Mycoplasmopsis synoviae, Mesomycoplasma mobile [Li 2013]
- physiological function (the enzyme plays a critical role in amino acid-induced mammalian target of rapamycin C1 activation by sensing intracellular leucine concentration and initiating molecular events leading to mammalian target of rapamycin C1 activation. The enzyme directly binds to Rag GTPase, the mediator of amino acid signaling to mTORC1, in an amino acid-dependent manner and functions as a GTPase-activating protein for Rag GTPase to activate mammalian target of rapamycin C1); Homo sapiens [Han 2012]
- physiological function (the ligation of amino acid to tRNA for purposes of protein synthesis proceeds in two steps, bothcatalyzed by a corresponding aminoacyl-tRNA synthetase(aaRS). The amino acid is first activated to anaminoacyl-adenylate (aa-AMP) intermediate at theexpense of ATP, followed by the transfer of aminoacylmoiety to the 2'- or 3'-OH groups at the terminal ribose of the cognate tRNA. Both steps occurwithin the same synthetic/aminoacylation active site located in thecatalytic aaRS domain. Based on the topology of the catalytic domains, the conserved recognition peptides and interaction with the tRNA, aaRSs can be divided into two classes, I and II. The mechanisms of aminoacylation and editing are basically conserved among the classes, although some class-specific features have been recognized. Editing aaRSs exercise specificity through a double-selection mechanism that uses structural/chemical differences between the cognate and non-cognate amino acids twice but in different ways. Leu-tRNALeu is excluded from proofreading basically at the level of catalysis, not binding. This is accomplished by the side chain of the cognate leucine, which adopts a conformation that sterically precludes the positioning of a water nucleophile near the tRNA-assisted hydrolytic machinery. The A76 3'-OH group is a crucial residue in the positioning and activation of the catalytic water. Deacylation mechanism of the enzyme, simulation and modeling, overview); Escherichia coli [Dulic 2018]
- physiological function leucyl-tRNA synthetase regulates lactation and cell proliferation via mTOR signaling in dairy cow mammary epithelial cells, role of LeuRS as an intracellular L-leucine sensor for the mTORC1 pathway. LeuRS up-regulates the mTOR pathway to promote proliferation and lactation of dairy cow mammary epithelial cells (DCMECs) in response to changes in the intracellular leucine concentration. Treatment with L-leucine increases DCMECs viability and proliferation, as well as mammalian target of rapamycin (mTOR), p-mTOR, ribosomal protein S6 kinase 1 (S6K1), p-S6K1, beta-casein, sterol regulatory element binding-protein 1c (SREBP-1c), glucose transporter 1 (GLUT1), and cyclin D1 mRNA and protein expression via activity of enzyme LeuRS. Secretion of lactose and triglyceride are also increased. Effect of leucine on LeuRS to regulate cell growth and expression of proteins involved in mTOR signaling in DCMECs; Bos taurus [Wang 2014]
- physiological function the A3243G mutation of the tRNALeu gene causes mitochondrial encephalomyopathy, lactic acidosis, and stroke-like symptoms and 2% of cases of type 2 diabetes. The alteration of aminoacylation of tRNALeu(UUR) caused by the A3243G mutation leads to mitochondrial translational defects and thereby reduces the aminoacylating efficiencies of tRNALeu(UUR) as well as of tRNAAla and tRNAMet; Homo sapiens [Li 2010]

Expression:
- the level of LeuRS expression is significantly higher in lactating mammary gland tissue than in pregnancy mammary gland tissue additional information; Bos taurus [Wang 2014]

Localisation:
- location analysis of LRS with and without leucine, using stimulated emission depletion (STED) microscopy one of the super-resolution microscopy and transmission electron microscopy (TEM), reveals enzyme translocation to the lysosome from cytoplasm on addition of leucine. The translocation is inhibited by treatment with compound BC-LI-0186 disrupting the interaction between RagD and LRS; Homo sapiens [Choi 2017]
- chloroplast; Euglena gracilis, Phaseolus vulgaris [Imbault 1981, Colas 1982, Souciet 1982, Imbault 1982, Dietrich 1983]
- cytoplasm; Tetrahymena pyriformis, Euglena gracilis, Phaseolus vulgaris, Neurospora crassa, Saccharomyces cerevisiae, Homo sapiens, Natrialba magadii, Bos taurus [Chiu 1975, Imbault 1981, Colas 1982, Imbault 1982, Dietrich 1983, Airas 1986b, Lincecum 2003, Yao 2008a, Pang 2009, Chen 2011, Fang 2014, Choi 2017, Wang 2014, Yan 2015, Gudzera 2016, Huang 2014]
- cytoplasm (major part, enzyme participates in a multienzyme complex, not as large and stable as the one from nucleus); Cricetulus griseus [Nathanson 2000]
- cytoplasmic membrane (during restricted growth on low levels of leucine, localized in cytoplasmic membrane); Escherichia coli [Williamson 1993]
- cytosol; Homo sapiens [Yoon 2016, Kim 2016]
- cytosol (predominantly); Homo sapiens [Ling 2005]
- lysosome (co-localization of LRS and lysosome-associated membrane glycoprotein 2, LAMP2); Homo sapiens [Choi 2017]
- mitochondrion; Tetrahymena pyriformis, Saccharomyces cerevisiae, Homo sapiens, Mus musculus [Chiu 1975, Tzagoloff 1988, Yao 2003, Lue 2005, Sohm 2004, Lue 2007, Hsu 2006, Karkhanis 2006, Nawaz 2007, Montanari 2010, Perli 2014a, Perli 2014b, Sato 2018, Giordano 2015]
- mitochondrion (mitochondrial isozyme); Homo sapiens [Bullard 2000]
- nucleus (2.4% of total activity in the cell, enzyme participates in a large and stable multienzyme complex); Cricetulus griseus [Nathanson 2000]
- soluble (during unrestricted growth, localized in this soluble protein); Escherichia coli [Williamson 1993]
- subcellular localization analysis; Bos taurus [Wang 2014]

Source tissue:
- A-549 cell (LARS1 is over-expressed in lung cancer cell line A549); Homo sapiens [Shin 2008]
- C2C12 cell; Mus musculus [Sato 2018]
- CHO cell; Cricetulus griseus [Wang 2008]
- connnective tissue; Bos taurus [Wang 2014]
- cybrid cell (transmitochondrial, osteosarcoma-derived (143B.TK-) cybrid cell lines from patients); Homo sapiens [Perli 2014b]
- epithelial cell; Bos taurus [Wang 2014]
- erythroleukemia cell; Mus musculus [Norcum 1989]
- germ; Triticum aestivum [Carias 1978]
- heart; Mus musculus [Staneviciene 2008]
- HEK-293 cell; Homo sapiens [Duran 2012, Yoon 2016]
- HEK-293T cell; Homo sapiens [Han 2012, Choi 2017]
- HeLa cell; Homo sapiens [Choi 2017]
- kidney; Mus musculus [Staneviciene 2008]
- leaf; Nicotiana rustica, Phaseolus vulgaris [Nathan 1974, Souciet 1982, Dietrich 1983]
- liver; Rattus norvegicus, Ovis aries, Mus musculus [Sivaram 1988, Cirakoglu 1985, Viezeliene 2006, Staneviciene 2008]
- lung cancer cell (LARS1 is over-expressed in lung cancer cells compared to control tissue); Homo sapiens [Shin 2008]
- lung epithelium cell line; Homo sapiens [Shin 2008]
- mammary gland LeuRS expression in mammary gland tissue is significantly higher during lactation compared to pregnancy. In pregnancy mammary gland tissue LeuRS showed no difference in the acinar buds and the connective tissue. While in lactating mammary gland tissue, most of LeuRS is expressed in the acinar buds with only a small amount detected in the connective tissue, quantitative real-time PCR expression analysis. the level of LeuRS expression is significantly higher in lactating mammary gland tissue than in pregnancy mammary gland tissue; Bos taurus [Wang 2014]
- MEF cell; Homo sapiens [Yoon 2016]
- muscle; Mus musculus [Staneviciene 2008]
- myoblast; Mus musculus [Sato 2018]
- myotube; Mus musculus [Sato 2018]
- ovary; Cricetulus griseus [Hampel 1988]
- ovary (cell line CRL-1781); Cricetulus griseus [Nathanson 2000]
- skeletal muscle cell; Mus musculus [Sato 2018]

Post-translational modification:
- the enzyme contains proteolytic cleavage sites at the peptide bonds between T252 and F253, E292 and A293, K327 and A328, and P368 and D369; Escherichia coli [Li 1999]
- lipoprotein high molecular weight aminoacyl-tRNA synthetase complex contains lipid. Delipidation does not affect the size or activity of the complex, but a variety of functional and structural properties of individual synthetases in the complex are altered: sensitivity to salts plus detergents, temperature inactivation, hydrophobicity, sensitivity to protease digestion; Rattus norvegicus [Sivaram 1988]
- proteolytic modification (processing of the mitochondrial isozyme by removing of the mitochondrial targeting presequence in the mitochondria of insect cells); Homo sapiens [Yao 2003]

Variants:
- C159A, C176A and C179A disassociate from Zn2+ much more readily than wild-type LeuRS, the wild-type LeuRS binds more tightly to Zn2+ than do C159A, C176A or C179A; Escherichia coli [Kumar 2015]
- a helix alpha3-deletion mutant is inactive; Escherichia coli [Yan 2015]
- a mutation in the gene, leuS1, increases the transcription and expression of the ilv-leu operon, permitting monitoring of leuS alleles; Bacillus subtilis [vander Horn 1992]
- a series of deletions and chimeric variations in the peptide linker of the yeast mitochondrial LeuRS chimeric mutant that is fused to the Escherichia coli LeuRS C-terminal domain extension are created: a four residue deletion mutant of the yeast mitochondrial LeuRS chimera (Ym EcCTD Delta4) stimulates aminoacylation activity significantly compared to that of the chimera enzyme with no deletion within the linker peptide; Saccharomyces cerevisiae [Hsu 2008]
- an eight residue peptide linker deletion mutant that contains three (Ym EcCTD DELTA8/+3), six (Ym EcCTD DELTA8/+6), or nine (Ym EcCTD DELTA8/+9) residues from the Escherichia coli LeuRS linker peptide restors protein stability and activity. Within these three chimeric peptide linker swaps, successive increases in the length of the Escherichia coli chimeric peptide linker decreases aminoacylation activity progressively; Saccharomyces cerevisiae [Hsu 2008]
- construction of an enzyme mutant with a duplication of the peptide fragment from Met238 to Pro368 within the CP1 domain which shows an activity reduced by 59% compared to the wild-type enzyme, and catalyzes the mischarging of tRNALeu by methionine or isoleucine due to impaired ability to edit incorrect products; Escherichia coli [Chen 2000]
- construction of deletion mutant LeuRS-A lacking residues Q281 to D294, and of deletion mutant LeuRS-B, lacking residues S295 to L304. The Km values of the two mutants for leucine and ATP decrease slightly and for tRNA increase slightly. The kcat values for the three substrates decrease; Giardia intestinalis [Zhou 2009b]
- construction of diverse truncation mutants, ATP-diphosphate-exchange and aminoacylation activities, and ability to charge minihelixLeu of alpha and beta subunit mutants, overview; Aquifex aeolicus [Ma 2006]
- construction of several CP1 domain mutants by introduction of restriction endonuclease sites into gene leuS; Escherichia coli [Chen 2001]
- deletion of the C-terminal domain lowering the kcat by 152fold; Thermus thermophilus [Gudzera 2010]
- deletion of the entire LSD1 abolishes synthetic activity of LeuRS; Giardia intestinalis, Pyrococcus horikoshii [Zhou 2010a]
- deletion of the leuS gene is lethal. Human cytoplasmic LeuRS can rescue the knock-out strain but not Escherichia coli LeuRS. LeuRS mutant strains T319, D419A, K404Y, S416D, D418R, T347A or T410A are also able to rescue the null mutant; Saccharomyces cerevisiae [Yao 2008a]
- deletion of the unique inserted leucine-specific domain of LeuRS primarily impacts kcat, chimeric LeuRS and ValRS mutants restore limited aminoacylation actiVity, overview; Escherichia coli [Vu 2007]
- deletions of the C terminus differentially impact the two functions of the enzyme in splicing and aminoacylation in vivo, overview, a five-amino acid C-terminal deletion of LeuRS, which does not complement a null strain, can form a ternary complex with the bI4 intron and its maturase splicing partner, however, the complex fails to stimulate splicing activity, deletion of the C-terminal domain of LeuRS abolishes aminoacylation of tRNALeu and also amino acid editing of mischarged tRNA molecules, overview; Escherichia coli [Hsu 2006]
- deletions of the C terminus differentially impact the two functions of the enzyme in splicing and aminoacylation in vivo, overview, a five-amino acid C-terminal deletion of LeuRS, which does not complement a null strain, can form a ternary complex with the bI4 intron and its maturase splicing partner, however, the complex fails to stimulate splicing activity, deletion of the entire yeast mitochondrial LeuRS C-terminal domain enhances its aminoacylation and amino acid editing activities; Saccharomyces cerevisiae [Hsu 2006]
- enzyme knockout by shRNA and iRNA; Homo sapiens [Yoon 2016]
- generation of the isolated C-terminal domain of human mt leucyl-tRNA synthetase, and of DELTACterm mutant; Homo sapiens [Perli 2014b]
- growth rate of wild-type strain in media containing a large excess of noncognate amino acid norvaline and reduced leucine is reduced to 35%; Saccharomyces cerevisiae [Yao 2008a]
- in silico models of the wild-type and mutated LeuRS CP1 editing domain bound to the analogues with an ester linkage between the amino acid and adenosine as in real substrates [2'-L-leucyladenosine (Leu2A) and 2?-L-norvalyladenosine (Nva2A)] are constructed based on the structure of T252A LeuRS in a complex with tRNALeu and leucyl-adenylate sulphamoyl analogue (Leu-AMS), both positioned in the synthetic active site, and Leu2AA located in the editing domain. The tRNA body dominates the binding energetics of aa-tRNA:LeuRS complex formation; Escherichia coli [Dulic 2018]
- isolated LeuRS CP1 domain requires idiosyncratic adaptations to confer editing activity independent of the full-length enzyme, the beta-strands, which link the CP1 domain to the aminoacylation core of LeuRS, are required for editing of mischarged tRNALeu, hydrolytic activity is also enhanced by inclusion of short flexible peptides, called hinges, at the end of both LeuRS beta-strands, overview; Escherichia coli [Betha 2007]
- leucine-auxotrophic strain; Escherichia coli [Williamson 1993]
- replacement of Giardia lamblia eukarya-specific insertion 1, GlESI, by human eukarya-specific insertion 1, HsESI, results in mutant DELTAESI/DELTAHsESI. The mutation impairs leucine activation, aminoacylation and post-transfer editing functions without changing the editing specificity; Giardia intestinalis [Zhou 2010b]
- respiratory deficient mutants. The phenotype is a consequence of a mutation in a nuclear gene coding for mitochondrial leucyl-tRNA synthetase; Saccharomyces cerevisiae [Tzagoloff 1988]
- siRNA-mediated knockdown of Lars decreases phosphorylated p70 S6 kinase and inhibits the differentiation of C2C12 mouse myoblasts into myotubes, as evidenced by a decreased fusion index and decreased mRNA and protein expression levels of myogenic markers. si-Lars decreases the level of insulin-like growth factor 2 (Igf2) mRNA expression from the early stages of differentiation, indicating the possibility of an association between the mTORIGF2 axis and Lars. But Lars knockdown does not decrease phosphorylated mTOR in differentiated myotubes, nor does it affect the hypertrophy of myotubes as evidenced by measuring their diameters and detecting the mRNA and protein expression of hypertrophy markers; Mus musculus [Sato 2018]
- temperature-sensitive and leucine-auxotroph mutant leu-5; Neurospora crassa [Kunugi 1986, Airas 1986b]
- the CP1 hairpin of Homo sapiens cytoplasmic LeuRS (hcLeuRS) is deleted or substituted by those from other representative species. Lack of a CP1 hairpin leads to complete loss of aminoacylation, amino acid activation, and tRNA binding, butthe mutants retain post-transfer editing activity. Only the CP1 hairpin from Saccharomyces cerevisiae LeuRS (ScLeuRS) can partly rescue the hcLeuRS functions. Construction of chimeric mutants with the CP1 hairpin of hcLeuRS substituted for that of hcIleRS or hcValRS. The deacylating activity toward mischarged tRNALeu of hcLeuRS-ScCH1 and -ScCH2 decreases by 15% compared to that of hcLeuRS, kinetics comparisons, overview. Further site-directed mutagenesis indicates that the flexibility of small residues and the charge of polar residues in the CP1 hairpin are crucial for the function of LeuRS; Homo sapiens [Huang 2014]
- the deletion mutant lacking the C-terminal domain, LeuRSDELTA811-967, retains normal editing activity, but has severely reduced aminoacylation activity, deletion of amino acid residues 911-913 of LeuRS enhances the Ile-tRNAIle deacylation activity, without affecting the Ile-tRNALeu deacylation activity, a C-terminally truncated LeuRS can catalyze the first step of the aminoacylation reaction, Leu-AMP formation, but cannot catalyze the second step, transfer of Leu from Leu-AMP to tRNALeu, overview; Pyrococcus horikoshii [Fukunaga 2007]
- the freestanding LeuRS editing domain can edit this precursor in contrast to IleRS and ValRS editing domains, overview, design and preparation of minihelixLIV, overview; Aquifex aeolicus [Zhu 2007]
- to explore the oncogenic potential of LARS1 over-expression in lung cancer, LARS1 is knocked-down using siRNA. LARS1 knock-down cells show reduced ability to migrate through transwell membrane and to form colonies in both soft agar and culture plate; Homo sapiens [Shin 2008]
- using a Chinese hamster ovary cell line containing a temperature-sensitive mutation in leucyl-tRNA synthetase which is active at 34 °C but defective at 39.5 °C, it is shown that shifting the cells to the latter temperature mimics the effects of amino acid starvation on protein synthesis. Leucine deprivation markedly inhibits mTORC1 signaling in these cells, but shifting the cells to the nonpermissive temperature for the synthetase does not. These data indicate that uncharged tRNALeu does not switch off mTORC1 signaling and suggest that mTORC1 is controlled by a distinct pathway that senses the availability of amino acids; Cricetulus griseus [Wang 2008]
- A156V (mutation in beta-subunit, the ratio of turnover-number to Km-value is identical to the wild-type ratio); Aquifex aeolicus [Zheng 2004]
- A293D (81% decreased activity, highly decreased editing function, very strong binding of ATP, high decrease in Km for the substrates, more sensitive too inhibition by ATP, increased heat lability compared to the wild-type); Escherichia coli [Chen 2001]
- A293D (site-directed mutagenesis, the mutant activity is similar to the wild-type enzyme); Escherichia coli [Betha 2007]
- A293E (site-directed mutagenesis, the mutant activity is similar to the wild-type enzyme); Escherichia coli [Betha 2007]
- A293F (54% decreased activity compared to the wild-type, more sensitive too inhibition by ATP); Escherichia coli [Chen 2001]
- A293G (50% decreased activity, decreased editing function, stronger binding of ATP, decrease in Km for the substrates, more sensitive too inhibition by ATP); Escherichia coli [Chen 2001]
- A293I (51% decreased activity, decreased editing function, stronger binding of ATP, decrease in Km for the substrates, more sensitive too inhibition by ATP); Escherichia coli [Chen 2001]
- A293K (site-directed mutagenesis, the post-transfer editing activity of the isolated CP1-domain is enhanced compared to the wild-type enzyme's domain); Escherichia coli [Betha 2007]
- A293R (30% decreased activity, decreased editing function, stronger binding of ATP, decrease in Km for the substrates); Escherichia coli [Chen 2001]
- A293R (site-directed mutagenesis, the post-transfer editing activity of the isolated CP1-domain is enhanced compared to the wild-type enzyme's domain); Escherichia coli [Betha 2007]
- A293Y (50% decreased activity, decreased editing function, stronger binding of ATP, decrease in Km for the substrates, more sensitive too inhibition by ATP); Escherichia coli [Chen 2001]

Enzyme: EC 6.1.1.4: leucine-tRNA ligase.

References:
[Norcum 1989] Norcum, M.T. Isolation and electron microscopic characterization of the high molecular mass aminoacyl-tRNA synthetase complex from murine erythroleukemia cells (1989), J. Biol. Chem., 264, 15043-15051.
[Sivaram 1988] Sivaram, P.; Vellekamp, G.; Deutscher, M.P. A role for lipids in the functional and structural properties of the rat liver aminoacyl-tRNA synthetase complex (1988), J. Biol. Chem., 263, 18891-18896.
[Carias 1978] Carias, J.R.; Mouricout, M.; Quintard, B.; Thomes, J.C.; Julien, R. Leucyl-tRNA and arginyl-tRNA synthetases of wheat germ. Inactivation and ribosome effects (1978), Eur. J. Biochem., 87, 583-590.
[Hampel 1988] Hampel, A.; Tritz, R. Leucine-tRNA ligase complexes (1988), Methods Enzymol., 166, 260-265.
[Williamson 1993] Williamson, R.M. Membrane association of leucyl-tRNA synthetase during leucine starvation in Escherichia coli (1993), Biochem. Biophys. Res. Commun., 190, 794-800.
[vander Horn 1992] vander Horn, P.B.; Zahler, S.A. Cloning and nucleotide sequence of the leucyl-tRNA synthetase gene of Bacillus subtilis (1992), J. Bacteriol., 174, 3928-3935.
[Nathan 1974] Nathan, I.; Richmond, A. Leucyl-transfer ribonucleic acid synthetase in scenescing tobacco leaves (1974), Biochem. J., 140, 169-173.
[Chiu 1975] Chiu, A.O.S.; Suyama, Y. The absence of structural relationship between mitochondrial and cytoplasmic leucyl-tRNA synthetases from Tetrahymena pyriformis (1975), Arch. Biochem. Biophys., 171, 43-54.
[Imbault 1981] Imbault, P.; Colas, B.; Sarantoglou, V.; Boulanger, Y.; Weil, J.H. Chloroplast leucyl-tRNA synthetase from Euglena gracilis. Purification, kinetic analysis, and structural characterization (1981), Biochemistry, 20, 5855-5859.
[Colas 1982] Colas, B.; Imbault, P.; Sarantoglou, V.; Boulanger, Y.; Weil, J.H. Chloroplastic and cytoplasmic valyl- and leucyl-tRNA synthetases from Euglena gracilis. Comparative study of their structural properties (1982), Biochim. Biophys. Acta, 697, 71-77.
[Souciet 1982] Souciet, G.; Dietrich, A.; Colas, B.; Razafimahatratra, P.; Weil, J.H. Purification and properties of chloroplast leucyl-tRNA synthetase from a higher plant. Phaseolus vulgaris (1982), J. Biol. Chem., 257, 9598-9604.
[Imbault 1982] Imbault, P.; Sarantoglou, V.; Weil, J.H. Properties of purified chloroplastic and cytoplasmic valyl- and leucyl-tRNA synthetases from Euglena gracilis (1982), Phytochemistry, 21, 1189-1193.
[Dietrich 1983] Dietrich, A.; Souciet, G.; Colas, B.; Weil, J.H. Phaseolus vulgaris cytoplasmic leucyl-tRNA synthetase. Purification and comparison of its catalytic, structural, and immunological properties with those of the chloroplastic enzyme (1983), J. Biol. Chem., 258, 12386-12393.
[Cirakoglu 1985] Cirakoglu, B.; Waller, J.P. Leucyl-tRNA and lysyl-tRNA synthetases, derived from the high-Mr complex of sheep liver, are hydrophobic proteins (1985), Eur. J. Biochem., 151, 101-110.
[Kunugi 1986] Kunugi, S.; Uehara-Kunugi, Y.; v.d.Haar, F.; Schischkoff, J.; Freist, W.; Englisch, U.; Cramer, F. Biochemical comparison of the Neurospora crassa wild type and the temperature-sensitive and leucine-auxotroph mutant leu-5 (1986), Eur. J. Biochem., 158, 43-49.
[Airas 1986b] Airas, R.K.; Schischkoff, J.; Cramer, F. Biochemical comparison of the Neurospora crassa wild-type and the temperature-sensitive leucine-auxotroph mutant leu-5 (1986), Eur. J. Biochem., 158, 51-56.
[Tzagoloff 1988] Tzagoloff, A.; Akai, A.; Kurkulos, M.; Repetto, B. Homology of yeast mitochondrial leucyl-tRNA synthetase and isoleucyl- and methionyl-tRNA synthetases of Escherichia coli (1988), J. Biol. Chem., 263, 850-856.
[Li 1999] Li, T.; Guo, N.; Xia, X.; Wang, E.D.; Wang, Y.L. The peptide bond between E292-A293 of Escherichia coli leucyl-tRNA synthetase is essential for its activity (1999), Biochemistry, 38, 13063-13069.
[Chen 2000] Chen, J.F.; Guo, N.N.; Li, T.; Wang, E.D.; Wang, Y.L. CP1 domain in Escherichia coli leucyl-tRNA synthetase is crucial for its editing function (2000), Biochemistry, 39, 6726-6731.
[Chen 2001] Chen, J.F.; Li, T.; Wang, E.D.; Wang, Y.L. Effect of alanine-293 replacement on the activity, ATP binding, and editing of Escherichia coli leucyl-tRNA synthetase (2001), Biochemistry, 40, 1144-1149.
[Bullard 2000] Bullard, J.M.; Cai, Y.C.; Spremulli, L.L. Expression and characterization of the human mitochondrial leucyl-tRNA synthetase (2000), Biochim. Biophys. Acta, 1490, 245-258.
[Nathanson 2000] Nathanson, L.; Deutscher, M.P. Active aminoacyl-tRNA synthetases are present in nuclei as a high molecular weight multienzyme complex (2000), J. Biol. Chem., 275, 31559-31562.
[Lincecum 2003] Lincecum, T.L., Jr.; Tukalo, M.; Yaremchuk, A.; Mursinna, R.S.; Williams, A.M.; Sproat, B.S.; Van Den Eynde, W.; Link, A.; Van Calenbergh, S.; Grotli, M.; Martinis, S.A.; Cusack, S. Structural and mechanistic basis of pre- and posttransfer editing by leucyl-tRNA synthetase (2003), Mol. Cell, 11, 951-963.
[Yao 2003] Yao, Y.N.; Wang, L.; Wu, X.F.; Wang, E.D. Human mitochondrial leucyl-tRNA synthetase with high activity produced from Escherichia coli (2003), Protein Expr. Purif., 30, 112-116.
[Lue 2005] Lue, S.W.; Kelley, S.O. An aminoacyl-tRNA synthetase with a defunct editing site (2005), Biochemistry, 44, 3010-3016.
[Ling 2005] Ling, C.; Yao, Y.N.; Zheng, Y.G.; Wei, H.; Wang, L.; Wu, X.F.; Wang, E.D. The C-terminal appended domain of human cytosolic leucyl-tRNA synthetase is indispensable in its interaction with arginyl-tRNA synthetase in the multi-tRNA synthetase complex (2005), J. Biol. Chem., 280, 34755-34763.
[Sohm 2004] Sohm, B.; Sissler, M.; Park, H.; King, M.P.; Florentz, C. Recognition of human mitochondrial tRNALeu(UUR) by its cognate leucyl-tRNA synthetase (2004), J. Mol. Biol., 339, 17-29.
[Zheng 2004] Zheng, Y.G.; Wei, H.; Ling, C.; Martin, F.; Eriani, G.; Wang, E.D. Two distinct domains of the beta subunit of Aquifex aeolicus leucyl-tRNA synthetase are involved in tRNA binding as revealed by a three-hybrid selection (2004), Nucleic Acids Res., 32, 3294-3303.
[Ma 2006] Ma, J.J.; Zhao, M.W.; Wang, E.D. Split leucine-specific domain of leucyl-tRNA synthetase from the hyperthermophilic bacterium Aquifex aeolicus (2006), Biochemistry, 45, 14809-14816.
[Lue 2007] Lue, S.W.; Kelley, S.O. A single residue in leucyl-tRNA synthetase affecting amino acid specificity and tRNA aminoacylation (2007), Biochemistry, 46, 4466-4472.
[Fukunaga 2007] Fukunaga, R.; Yokoyama, S. The C-terminal domain of the archaeal leucyl-tRNA synthetase prevents misediting of isoleucyl-tRNA(Ile) (2007), Biochemistry, 46, 4985-4996.
[Vu 2007] Vu, M.T.; Martinis, S.A. A unique insert of leucyl-tRNA synthetase is required for aminoacylation and not amino acid editing (2007), Biochemistry, 46, 5170-5176.
[Betha 2007] Betha, A.K.; Williams, A.M.; Martinis, S.A. Isolated CP1 domain of Escherichia coli leucyl-tRNA synthetase is dependent on flanking hinge motifs for amino acid editing activity (2007), Biochemistry, 46, 6258-6267.
[Viezeliene 2006] Viezeliene, D.; Rodovicius, H.; Ivanov, L. Effect of aluminum ions on the activities of tRNALeu and leucyl-tRNA synthetase in mouse liver in vivo and in vitro (2006), Biologija (Vilnius), 4, 28-30.
[Hsu 2006] Hsu, J.L.; Rho, S.B.; Vannella, K.M.; Martinis, S.A. Functional divergence of a unique C-terminal domain of leucyl-tRNA synthetase to accommodate its splicing and aminoacylation roles (2006), J. Biol. Chem., 281, 23075-23082.
[Karkhanis 2006] Karkhanis, V.A.; Boniecki, M.T.; Poruri, K.; Martinis, S.A. A viable amino acid editing activity in the leucyl-tRNA synthetase CP1-splicing domain is not required in the yeast mitochondria (2006), J. Biol. Chem., 281, 33217-33225.
[Nawaz 2007] Nawaz, M.H.; Pang, Y.L.; Martinis, S.A. Molecular and functional dissection of a putative RNA-binding region in yeast mitochondrial leucyl-tRNA synthetase (2007), J. Mol. Biol., 367, 384-394.
[Zhu 2007] Zhu, B.; Zhao, M.W.; Eriani, G.; Wang, E.D. A present-day aminoacyl-tRNA synthetase with ancestral editing properties (2007), RNA, 13, 15-21.
[Shin 2008] Shin, S.H.; Kim, H.S.; Jung, S.H.; Xu, H.D.; Jeong, Y.B.; Chung, Y.J. Implication of leucyl-tRNA synthetase 1 (LARS1) over-expression in growth and migration of lung cancer cells detected by siRNA targeted knock-down analysis (2008), Exp. Mol. Med., 40, 229-236.
[Yao 2008a] Yao, P.; Zhou, X.L.; He, R.; Xue, M.Q.; Zheng, Y.G.; Wang, Y.F.; Wang, E.D. Unique residues crucial for optimal editing in yeast cytoplasmic Leucyl-tRNA synthetase are revealed by using a novel knockout yeast strain (2008), J. Biol. Chem., 283, 22591-22600.
[Wang 2008] Wang, X.; Fonseca, B.D.; Tang, H.; Liu, R.; Elia, A.; Clemens, M.J.; Bommer, U.A.; Proud, C.G. Re-evaluating the roles of proposed modulators of mammalian target of rapamycin complex 1 (mTORC1) signaling (2008), J. Biol. Chem., 283, 30482-30492.
[Hsu 2008] Hsu, J.L.; Martinis, S.A. A flexible peptide tether controls accessibility of a unique C-terminal RNA-binding domain in Leucyl-tRNA synthetases (2008), J. Mol. Biol., 376, 482-491.
[Staneviciene 2008] Staneviciene, I.; Sadauskiene, I.; Lesauskaite, V.; Ivanoviene, L.; Kasauskas, A.; Ivanov, L. Subacute effects of cadmium and zinc ions on protein synthesis and cell death in mouse liver (2008), Medicina (Kaunas), 44, 131-138.
[Zhou 2009b] Zhou, X.L.; Yao, P.; Ruan, L.L.; Zhu, B.; Luo, J.; Qu, L.H.; Wang, E.D. A unique insertion in the CP1 domain of Giardia lamblia leucyl-tRNA synthetase (2009), Biochemistry, 48, 1340-1347.
[Pang 2009] Pang, Y.L.; Martinis, S.A. A paradigm shift for the amino acid editing mechanism of human cytoplasmic leucyl-tRNA synthetase (2009), Biochemistry, 48, 8958-8964.
[Boniecki 2009] Boniecki, M.T.; Rho, S.B.; Tukalo, M.; Hsu, J.L.; Romero, E.P.; Martinis, S.A. Leucyl-tRNA synthetase-dependent and -independent activation of a group I intron (2009), J. Biol. Chem., 284, 26243-26250.
[Li 2010] Li, R.; Guan, M.X. Human mitochondrial leucyl-tRNA synthetase corrects mitochondrial dysfunctions due to the tRNALeu(UUR) A3243G mutation, associated with mitochondrial encephalomyopathy, lactic acidosis, and stroke-like symptoms and diabetes (2010), Mol. Cell. Biol., 30, 2147-2154.
[Zhou 2010a] Zhou, X.L.; Wang, M.; Tan, M.; Huang, Q.; Eriani, G.; Wang, E.D. Functional characterization of leucine-specific domain 1 from eukaryal and archaeal leucyl-tRNA synthetases (2010), Biochem. J., 429, 505-513.
[Zhou 2010b] Zhou, X.L.; Tan, M.; Wang, M.; Chen, X.; Wang, E.D. Post-transfer editing by a eukaryotic leucyl-tRNA synthetase resistant to the broad-spectrum drug AN2690 (2010), Biochem. J., 430, 325-333.
[Montanari 2010] Montanari, A.; De Luca, C.; Frontali, L.; Francisci, S. Aminoacyl-tRNA synthetases are multivalent suppressors of defects due to human equivalent mutations in yeast mt tRNA genes (2010), Biochim. Biophys. Acta, 1803, 1050-1057.
[Gudzera 2010] Gudzera, O.; Yaremchuk, A.; Tukalo, M. Functional role of C-terminal domain of Thermus thermophilus leucyl-tRNA synthetase (2010), Biopolym. Cell, 26, 478-485.
[Chen 2011] Chen, X.; Ma, J.J.; Tan, M.; Yao, P.; Hu, Q.H.; Eriani, G.; Wang, E.D. Modular pathways for editing non-cognate amino acids by human cytoplasmic leucyl-tRNA synthetase (2011), Nucleic Acids Res., 39, 235-247.
[Duran 2012] Duran, R.V.; Hall, M.N. Leucyl-tRNA synthetase: double duty in amino acid sensing (2012), Cell Res., 22, 1207-1209.
[Han 2012] Han, J.M.; Jeong, S.J.; Park, M.C.; Kim, G.; Kwon, N.H.; Kim, H.K.; Ha, S.H.; Ryu, S.H.; Kim, S. Leucyl-tRNA synthetase is an intracellular leucine sensor for the mTORC1-signaling pathway (2012), Cell, 149, 410-424.
[Perli 2014a] Perli, E.; Giordano, C.; Pisano, A.; Montanari, A.; Campese, A.F.; Reyes, A.; Ghezzi, D.; Nasca, A.; Tuppen, H.A.; Orlandi, M.; Di Micco, P.; Poser, E.; Taylor, R.W.; Colotti, G.; Francisci, S.; Morea, V.; Frontali, L.; Zeviani, M.; dAmati, G. The isolated carboxy-terminal domain of human mitochondrial leucyl-tRNA synthetase rescues the pathological phenotype of mitochondrial tRNA mutations in human cells (2014), EMBO Mol. Med., 6, 169-182.
[Fang 2014] Fang, Z.P.; Wang, M.; Ruan, Z.R.; Tan, M.; Liu, R.J.; Zhou, M.; Zhou, X.L.; Wang, E.D. Coexistence of bacterial leucyl-tRNA synthetases with archaeal tRNA binding domains that distinguish tRNALeu in the archaeal mode (2014), Nucleic Acids Res., 42, 5109-5124.
[Li 2013] Li, L.; Palencia, A.; Lukk, T.; Li, Z.; Luthey-Schulten, Z.A.; Cusack, S.; Martinis, S.A.; Boniecki, M.T. Leucyl-tRNA synthetase editing domain functions as a molecular rheostat to control codon ambiguity in Mycoplasma pathogens (2013), Proc. Natl. Acad. Sci. USA, 110, 3817-3822.
[Choi 2017] Choi, H.; Son, J.B.; Kang, J.; Kwon, J.; Kim, J.H.; Jung, M.; Kim, S.K.; Kim, S.; Mun, J.Y. Leucine-induced localization of Leucyl-tRNA synthetase in lysosome membrane (2017), Biochem. Biophys. Res. Commun., 493, 1129-1135 .
[Yoon 2016] Yoon, M.S.; Son, K.; Arauz, E.; Han, J.M.; Kim, S.; Chen, J. Leucyl-tRNA synthetase activates Vps34 in amino acid-sensing mTORC1 signaling (2016), Cell Rep., 16, 1510-1517 .
[Kim 2016] Kim, C.; Jung, J.; Tung, T.T.; Park, S.B. beta-Turn mimetic-based stabilizers of protein-protein interactions for the study of the non-canonical roles of leucyl-tRNA synthetase (2016), Chem. Sci., 7, 2753-2761 .
[Perli 2014b] Perli, E.; Giordano, C.; Pisano, A.; Montanari, A.; Campese, A.F.; Reyes, A.; Ghezzi, D.; Nasca, A.; Tuppen, H.A.; Orlandi, M.; Di Micco, P.; Poser, E.; Taylor, R.W.; Colotti, G.; Francisci, S.; Morea, V.; Frontali, L.; Zeviani, M.; dAmati, G. The isolated carboxy-terminal domain of human mitochondrial leucyl-tRNA synthetase rescues the pathological phenotype of mitochondrial tRNA mutations in human cells (2014), EMBO Mol. Med., 6, 169-182 .
[Sato 2018] Sato, Y.; Sato, Y.; Suzuki, R.; Obeng, K.; Yoshizawa, F. Leucyl-tRNA synthetase is required for the myogenic differentiation of C2C12 myoblasts, but not for hypertrophy or metabolic alteration of myotubes (2018), Exp. Cell Res., 364, 184-190 .
[Giordano 2015] Giordano, C.; Morea, V.; Perli, E.; dAmati, G. The phenotypic expression of mitochondrial tRNA-mutations can be modulated by either mitochondrial leucyl-tRNA synthetase or the C-terminal domain thereof (2015), Front. Genet., 6, 113 .
[Wang 2014] Wang, L.; Lin, Y.; Bian, Y.; Liu, L.; Shao, L.; Lin, L.; Qu, B.; Zhao, F.; Gao, X.; Li, Q. Leucyl-tRNA synthetase regulates lactation and cell proliferation via mTOR signaling in dairy cow mammary epithelial cells (2014), Int. J. Mol. Sci., 15, 5952-5969 .
[Yan 2015] Yan, W.; Ye, Q.; Tan, M.; Chen, X.; Eriani, G.; Wang, E.D. Modulation of aminoacylation and editing properties of leucyl-tRNA synthetase by a conserved structural module (2015), J. Biol. Chem., 290, 12256-12267 .
[Gudzera 2016] Gudzera, O.I.; Golub, A.G.; Bdzhola, V.G.; Volynets, G.P.; Kovalenko, O.P.; Boyarshin, K.S.; Yaremchuk, A.D.; Protopopov, M.V.; Yarmoluk, S.M.; Tukalo, M.A. Identification of Mycobacterium tuberculosis leucyl-tRNA synthetase (LeuRS) inhibitors among the derivatives of 5-phenylamino-2H-[1,2,4]triazin-3-one (2016), J. Enzyme Inhib. Med. Chem., 31, 201-207 .
[Kumar 2015] Kumar, M.; Kumar, S.A.; Dimkovikj, A.; Baykal, L.N.; Banton, M.J.; Outlaw, M.M.; Polivka, K.E.; Hellmann-Whitaker, R.A. Zinc is the molecular switch that controls the catalytic cycle of bacterial leucyl-tRNA synthetase (2015), J. Inorg. Biochem., 142, 59-67 .
[Dulic 2018] Dulic, M.; Cvetesic, N.; Zivkovic, I.; Palencia, A.; Cusack, S.; Bertosa, B.; Gruic-Sovulj, I. Kinetic origin of substrate specificity in post-transfer editing by leucyl-tRNA synthetase (2018), J. Mol. Biol., 430, 1-16 .
[Huang 2014] Huang, Q.; Zhou, X.L.; Hu, Q.H.; Lei, H.Y.; Fang, Z.P.; Yao, P.; Wang, E.D. A bridge between the aminoacylation and editing domains of leucyl-tRNA synthetase is crucial for its synthetic activity (2014), RNA, 20, 1440-1450 .